Pathway figure: SARS-CoV-2-Specific Immune Response and the Pathogenesis of COVID-19
Paper: SARS-CoV-2-Specific Immune Response and the Pathogenesis of COVID-19. Evgenii Gusev, et al. Int J Mol Sci. 2022 Feb;23(3):1716. PMC8835786, F3
Possible Homo sapiens genes, matched automatically to the figure's text: SAMD9L, TRAF3, TBK1, IRF3

Caption: The primary phases of the essential signaling pathway for IFN-I-III production are inhibited by SARS-CoV-2 proteins. The signaling pathway for inducing IFN-I-III production is indicated by the blue color. The green color denotes post-transcriptional steps in IFN-I-III production and secretion. The blocks of the corresponding stages of IFN-I-III induction, production, and secretion that are produced by SARS-CoV-2 proteins are shown in red. The direction of action effects is indicated by arrows.
